serine/threonine-protein phosphatase BSU1
KEGG ortholog K14501
Symbol: BSU1
EC: 3.1.3.16

Pathways
Plant hormone signal transduction (map04075)

Functional classification
Enzymes > 3. Hydrolases > 3.1  Acting on ester bonds > 3.1.3  Phosphoric-monoester hydrolases > 3.1.3.16  protein-serine/threonine phosphatase

Genes in model organisms
Arabidopsis thaliana (thale cress): BSU1

References
Mora-Garcia S et al. Nuclear protein phosphatases with Kelch-repeat domains modulate the response to brassinosteroids in Arabidopsis. Genes Dev 18:448-60 (2004) doi:10.1101/gad.1174204
